Curated chemical-gene interactions, Comparative Toxicogenomics Database
Organism: Mus musculus

The compound results in increased expression of protein:
- Esr1, Esr2, Fshb (PMID 29360751)
- Il10 (PMID 11023991)

The compound results in decreased expression of protein:
- Il12b, Tnf (PMID 11023991)

The compound results in increased expression of mRNA:
- Il10 (PMID 11023991)

Interactions in context:
- ADORA2B protein affects the susceptibility to the compound (PMID 16920807)
- [the compound co-treated with Coformycin] results in decreased expression of FASL mRNA (PMID 11992407)
- [the compound co-treated with Coformycin] results in decreased expression of GZMB mRNA (PMID 11992407)
- IDH2 protein mutant form results in increased abundance of the compound (PMID 27469509)
- Triazines inhibits the reaction [IDH2 protein mutant form results in increased abundance of the compound] (PMID 27469509)
- [the compound co-treated with Coformycin] results in decreased expression of IFNG protein (PMID 11992407)
- the compound promotes the reaction [Lipopolysaccharides results in increased secretion of IL10 protein] (PMID 11023991)
- the compound inhibits the reaction [Lipopolysaccharides results in increased secretion of IL12B protein] (PMID 11023991)
- [the compound co-treated with Coformycin] results in decreased expression of IL2 protein (PMID 11992407)
- [alpha,beta-methyleneadenosine 5'-diphosphate results in decreased activity of NT5E protein] inhibits the reaction [Oxygen deficiency results in increased abundance of the compound] (PMID 23437309)
- [the compound co-treated with Coformycin] results in decreased expression of PRF1 mRNA (PMID 11992407)
- [Prostaglandin D2 results in increased activity of PTGDR protein] which results in increased metabolism of the compound (PMID 11562489)
- [Prostaglandin D2 results in increased activity of PTGDR protein] which results in increased secretion of the compound (PMID 11562489)
- 4-nitrobenzylthioinosine inhibits the reaction [SLC29A1 protein alternative form results in increased uptake of the compound] (PMID 11179696)
- 4-nitrobenzylthioinosine inhibits the reaction [SLC29A1 protein results in increased uptake of the compound] (PMID 11179696)
- [4-nitrobenzylthioinosine results in decreased activity of SLC29A1 protein] inhibits the reaction [Oxygen deficiency results in increased abundance of the compound] (PMID 23437309)
- Dipyridamole inhibits the reaction [SLC29A1 protein alternative form results in increased uptake of the compound] (PMID 11179696)
- Dipyridamole inhibits the reaction [SLC29A1 protein results in increased uptake of the compound] (PMID 11179696)
- Dipyridamole promotes the reaction [[SLC29A1 co-treated with Oxygen deficiency] affects the abundance of the compound] (PMID 21872611)
- SLC29A1 affects the abundance of the compound (PMID 21872611)
- [SLC29A1 co-treated with Oxygen deficiency] affects the abundance of the compound (PMID 21872611)
- SLC29A1 protein alternative form results in increased uptake of the compound (PMID 11179696)
- SLC29A1 protein results in increased uptake of the compound (PMID 11179696)
- [the compound co-treated with Coformycin] results in decreased expression of TNFSF10 mRNA (PMID 11992407)
- UPP1 protein results in increased metabolism of the compound (PMID 15772079)

Effects on cell and tissue processes:
- [Amphetamine affects adenosine metabolic process] which results in increased abundance of the compound, in Hippocampus (PMID 31729632)
- [Arsenic affects adenosine metabolic process] which results in decreased abundance of the compound, in Serum (PMID 37888683)
- [bisphenol S affects adenosine metabolic process] which results in increased abundance of the compound, in Liver (PMID 31778932)
- [Dextran Sulfate affects adenosine metabolic process] which results in decreased abundance of the compound, in Colon (PMID 37385329)
- GW 4064 inhibits the reaction [[Arsenic affects adenosine metabolic process] which results in decreased abundance of the compound], in Serum (PMID 37888683)
- [Homocysteine results in increased ADP catabolic process] which results in increased abundance of the compound, in Peritoneum, Macrophages, Cells, Cultured (PMID 24055814)
- [Homocysteine results in increased AMP catabolic process] which results in increased abundance of the compound, in Peritoneum, Macrophages, Cells, Cultured (PMID 24055814)
- the compound inhibits the reaction [[Silicon Dioxide affects ATP metabolic process] which results in decreased abundance of the compound Triphosphate], in Pulmonary Alveoli, Macrophages, Cells, Cultured (PMID 34170461)
- [Homocysteine results in increased ATP metabolic process] which results in increased abundance of the compound, in Peritoneum, Macrophages, Cells, Cultured (PMID 24055814)
- the compound results in increased estrogen secretion, in Serum (PMID 29360751)
- the compound results in increased glycogen catabolic process, in Cerebral Cortex (PMID 3018195)
- Ouabain inhibits the reaction [the compound results in increased glycogen catabolic process], in Cerebral Cortex (PMID 3018195)
- Theophylline inhibits the reaction [the compound results in increased glycogen catabolic process], in Cerebral Cortex (PMID 3018195)
- [2-chloroethyl ethyl sulfide affects metabolic process] which results in decreased abundance of the compound, in Plasma (PMID 34534560)
- the compound inhibits the reaction [Silicon Dioxide results in increased necrotic cell death], in Pulmonary Alveoli, Macrophages, Cells, Cultured (PMID 34170461)
- the compound results in increased negative regulation of cell population proliferation, in Colon, Cell Line, Tumor (PMID 35866996)
- the compound inhibits the reaction [Silicon Dioxide results in decreased P-type sodium:potassium-exchanging transporter activity], in Pulmonary Alveoli, Macrophages, Cells, Cultured (PMID 34170461)
- [[Air Pollutants results in increased abundance of Particulate Matter] which affects purine nucleoside metabolic process] which affects the abundance of the compound, in Plasma (PMID 39002939)
- the compound affects regulation of membrane potential, in Vas Deferens, Myocytes, Smooth Muscle, Cells, Cultured (PMID 7052335)
- 5,7-dimethoxycoumarin inhibits the reaction [[Vincristine affects regulation of neurotransmitter secretion] which affects the secretion of and affects the abundance of the compound], in Frontal Lobe (PMID 37920212)
- [Vincristine affects regulation of neurotransmitter secretion] which affects the secretion of and affects the abundance of the compound, in Frontal Lobe (PMID 37920212)
- [Dietary Fats affects regulation of purine nucleobase metabolic process] which results in increased abundance of the compound, in Colon, Epithelium (PMID 29346762)
- [Cobalt affects RNA methylation] which results in decreased methylation of the compound, in Cerebral Cortex (PMID 32827984)

Compound: Adenosine (MeSH D000241)
